# IQ motif containing GTPase activating protein family
Organism: Homo sapiens
Source: HGNC, mainclass

Members (3):
1. IQGAP1, IQGAP2, IQGAP3